A biosynthetic gene cluster
Organism: Streptomyces sp. CB03234 (NCBI taxon 1703937)
Biosynthetic class: terpene
Locus: BK010469.1
Annotation: completeness unknown, quality questionable.

Genes, in cluster order
DAC74128.1 (431 aa, + strand): Na/H exchanger. predicted role: transport
DAC74129.1 (72 aa, + strand): LuxR family regulator
DAC74131.1 (288 aa, - strand): alpha-ketoglutarate-dependent dioxygenase. predicted role: biosynthetic, additional; domain order TauD
DAC74130.1 (420 aa, - strand): FAD-dependent GGPP epoxidase. predicted role: biosynthetic, additional
DAC74132.1 (604 aa, - strand): type II diterpene synthase. predicted role: biosynthetic; domains terpene_cyclase
DAC74133.1 (339 aa, - strand): UbiA-type prenyltransferase. predicted role: biosynthetic, additional; domains ubiA
DAC74134.1 (343 aa, - strand): GGPP synthase. predicted role: biosynthetic, additional
DAC74135.1 (283 aa, - strand): fumarylacetoacetate-like hydrolase
DAC74136.1 (380 aa, - strand): cytochrome P450. predicted role: biosynthetic, additional; domains p450
DAC74137.1 (499 aa, + strand): AMP-dependent synthetase. predicted role: biosynthetic, additional; domain order AMP-binding
DAC74138.1 (91 aa, + strand): peptide carrier protein. predicted role: biosynthetic, additional; domain order PP-binding
DAC74139.1 (381 aa, + strand): cytochrome P450. predicted role: biosynthetic, additional; domains p450
DAC74140.1 (282 aa, + strand): alpha beta hydrolase. predicted role: biosynthetic, additional; domains PF00561, Abhydrolase_6
DAC74141.1 (237 aa, + strand): tryptophan dioxygenase
DAC74150.1 (489 aa, + strand): tryptophan halogenase. predicted role: biosynthetic, additional; domains Trp_halogenase
DAC74142.1 (197 aa, - strand): TetR family regulator
DAC74143.1 (386 aa, + strand): cytochrome P450. predicted role: biosynthetic, additional; domains p450
DAC74144.1 (274 aa, + strand): methyltransferase. predicted role: biosynthetic, additional; domain order oMT
DAC74145.1 (269 aa, + strand): methyltransferase. predicted role: biosynthetic, additional
DAC74146.1 (331 aa, + strand): NAD-dependent epimerase/dehydratase. predicted role: biosynthetic, additional
DAC74147.1 (273 aa, + strand): methyltransferase. predicted role: biosynthetic, additional; domain order oMT
DAC74148.1 (379 aa, - strand): alpha beta hydrolase
DAC74149.1 (403 aa, - strand): pyridoxal-dependent decarboxylase. predicted role: biosynthetic, additional; domains Orn_DAP_Arg_deC, Orn_Arg_deC_N

References: PMID 29806086, doi:10.1002/cbic.201800285

This cluster makes tiancilactone A, tiancilactone B, tiancilactone C, tiancilactone D and 4 more (MIBiG BGC0002019).

Compounds
tiancilactone A: C32H44ClNO8, 605.2755 Da; SMILES C[C@@H]1[C@H](C[C@@H]2[C@]3(CC[C@@H]([C@@]([C@@H]3CC[C@@]2([C@H]1C4=C(C(=O)OC4O)O)C)(C)COC(=O)C5=C(C=CC(=C5)Cl)NC)O)C)OC; bioactivity: antibacterial at 64.0 µg/mL; database ids pubchem:156582164
tiancilactone B: C32H45NO8, 571.3145 Da; SMILES C[C@@H]1[C@H](C[C@@H]2[C@]3(CC[C@@H]([C@@]([C@@H]3CC[C@@]2([C@H]1C4=C(C(=O)OC4O)O)C)(C)COC(=O)C5=CC=CC=C5NC)O)C)OC; bioactivity: antibacterial at 32.0 µg/mL; database ids pubchem:156582165
tiancilactone C: C32H44ClNO8, 605.2755 Da; SMILES C[C@@H]1[C@H](C[C@@H]2[C@]3(CC[C@@H]([C@@]([C@@H]3CC[C@@]2([C@H]1C4=C(C(=O)OC4O)O)C)(C)CO)OC(=O)C5=C(C=CC(=C5)Cl)NC)C)OC; bioactivity: antibacterial at 64.0 µg/mL; database ids pubchem:156582166
tiancilactone D: C34H49ClN2O8, 648.3177 Da; SMILES C[C@@H]1[C@H](C[C@@H]2[C@]3(CC[C@@H]([C@@]([C@@H]3CC[C@@]2([C@H]1C4=C(C(=O)O[C@H]4NCCO)O)C)(C)COC(=O)C5=C(C=CC(=C5)Cl)NC)O)C)OC; bioactivity: antibacterial at 16.0 µg/mL; database ids pubchem:156582167
tiancilactone E: C35H51ClN2O8, 662.3334 Da; SMILES C[C@@H]1[C@H](C[C@@H]2[C@]3(CC[C@@H]([C@@]([C@@H]3CC[C@@]2([C@H]1C4=C(C(=O)O[C@H]4N(C)CCO)O)C)(C)COC(=O)C5=C(C=CC(=C5)Cl)NC)O)C)OC; bioactivity: antibacterial at 8.0 µg/mL; database ids pubchem:156582168
tiancilactone F: C31H44ClNO6, 561.2857 Da; SMILES C[C@@H]1[C@H](C[C@@H]2[C@]3(CC[C@@H]([C@@]([C@@H]3CC[C@@]2([C@H]1/C(=C/O)/C=O)C)(C)COC(=O)C4=C(C=CC(=C4)Cl)NC)O)C)OC; database ids pubchem:156582169
tiancilactone G: C30H46ClNO5, 535.3065 Da; SMILES C[C@@H]1[C@H](C[C@@H]2[C@]3(CC[C@@H]([C@@]([C@@H]3CC[C@@]2([C@H]1CCO)C)(C)COC(=O)C4=C(C=CC(=C4)Cl)NC)O)C)OC; database ids pubchem:156582170
tiancilactone H: C22H34O4, 362.2457 Da; SMILES CC1=C[C@@H]2[C@@H]3[C@]4(CC[C@@H](C([C@@H]4CC[C@@]3([C@H]1[C@@H](O2)CC(=O)O)C)(C)C)O)C; bioactivity: antibacterial at 64.0 µg/mL; database ids pubchem:156582171